2-oxo-3-(phosphooxy)propyl 8-methyl-3-oxononanoate (cpd33646) in ModelSEED biochemistry

formula C13H21O8P, charge -2, mass 336.278; SMILES CC(C)CCCCC(=O)CC(=O)OCC(=O)COP(=O)([O-])[O-]; InChIKey WVUQZUGRTYRNNL-UHFFFAOYSA-L

MetaCyc CPD-19890

Formed in:
- Glycerone-phosphate + 8-methyl-3-oxononanoyl-ACP <=> ACP + 2-oxo-3-(phosphooxy)propyl 8-methyl-3-oxononanoate (rxn45070)
Consumed in:
- 2-oxo-3-(phosphooxy)propyl 8-methyl-3-oxononanoate => H2O + [4-(6-methylheptanoyl)-5-oxo-2H-furan-3-yl]methyl phosphate (rxn48377)